UMP biosynthesis via salvage pathway in Lacticaseibacillus paracasei (strain ATCC 334 / BCRC 17002 / CCUG 31169 / CIP 107868 / KCTC 3260 / NRRL B-441) (Lactobacillus paracasei)

Class: Pyrimidine metabolism

Sub-pathway: UMP from uracil
Step 1 of 1: Uracil phosphoribosyltransferase, gene upp (LSEI_1159), UniProt Q03A25, EC 2.4.2.9
  UMP + diphosphate = 5-phospho-alpha-D-ribose 1-diphosphate + uracil [RHEA:13017]
  Cofactors: Mg(2+)
  Regulation: Allosterically activated by GTP.
  Evidence for the pathway: by sequence model
